An overview of signaling cascades involved in PLK1-induced EMT
The Emerging Role of Polo-Like Kinase 1 in Epithelial-Mesenchymal Transition and Tumor Metastasis. Zheng Fu, et al. Cancers (Basel). 2017 Oct;9(10):131. PMC5664070, Figure 3

An overview of signaling cascades involved in PLK1-induced EMT. PLK1 activates the MAPK pathway by directly binding and phosphorylating CRAF. The activated MAPK pathway causes transcriptional upregulation of Fra1, which in turn triggers the accumulation of ZEB1/2, thus orchestrating the transcriptional network necessary for the EMT program. PLK1 also induces EMT through AKT or FoxM1-dependent pathways. Together, these signaling events contribute to EMT induction and associated events (such as invasion and therapeutic resistance) in tumor cells overexpressing PLK1.

Candidate Homo sapiens genes, from OCR of the figure and alias matching: PLK1, FOXM1, GSK3B, CAV1, ZEB2, ZEB1
